Model Status (CellML model, repository Chaste/cellml)

This CellML model is known to run in both COR and OpenCell to recreate the results of the original model. The units have been checked and they are consistent.
The applicability and usefulness of the new model have been proved by addressing the study of the Brugada syndrome, an important hereditary genetic disease able to cause sudden cardiac death in human patients even without identifiable structural abnormalities. Despite not incorporating independent descriptions for each of the known currents measured through the cell membrane, the model is however capable to correctly reproduce both the healthy and pathological conditions of the epicardial tissue layer, the latter being characterized by the presence of a much deeper notch in the cardiac action potential as a result of a loss of functionality of sodium channels which leaves unopposed the transient outward potassium current.
Despite being able of reproducing a great amount of available experimental data, one important limitation of the proposed minimal model is that it lacks of a complete description of intracellular calcium dynamics. Hence, the model cannot be used to study particular conditions of importance in the generation and development of arrhythmias, such as calcium overload, spontaneous calcium release or calcium-induced alternans. This limitation could be overcome however by coupling our simplified model of the cardiac transmembrane potential to a reduced model of the intracellular calcium cycling of the ventricular myocyte, such as the one suggested by Shiferaw et al. (2003), therefore yielding the first implementation of a second-generation simplified ionic model of the cardiac myocyte.
This model was taken from the PhD thesis of Alfonso Bueno:
Mathematical modeling and spectral simulation of genetic diseases in the human heart, Alfonso Bueno, Department of Mathematics, University of Castilla-La Mancha, Ciudad Real, May 2007.

Component membrane
  values: V = 0 mV, C = 1 uF per cm2, IstimStart = 10 ms, IstimEnd = 50000 ms, IstimAmplitude = -0.5 uA per cm2, IstimPeriod = 1000 ms, IstimPulseDuration = 1 ms, alpha = 1 per mV
  i_stim = {IstimAmplitude if time >= IstimStart and time <= IstimEnd and time - IstimStart - floor((time - IstimStart) / IstimPeriod) * IstimPeriod <= IstimPulseDuration; otherwise 0}
  d(V)/dtime = (-1) / C * (i_fi + i_so + i_si + i_stim)
  u = V * alpha
Component m
  values: u_m = 0.3
  m = {0 if u < u_m; otherwise 1}
Component p
  values: u_p = 0.13
  p = {0 if u < u_p; otherwise 1}
Component q
  values: u_q = 0.006
  q = {0 if u < u_q; otherwise 1}
Component r
  values: u_r = 0.006
  r = {0 if u < u_r; otherwise 1}
Component fast_inward_current
  values: tau_fi = 0.11 cm2 per uA, u_u = 1.55
  i_fi = (-m) * v * (u - u_m) * (u_u - u) / tau_fi
Component fast_inward_current_v_gate
  values: v = 1, tau_v1_minus = 60 ms, tau_v2_minus = 1150 ms, tau_v_plus = 1.4506 ms
  v_inf = {1 if u < u_q; otherwise 0}
  tau_v_minus = q * tau_v2_minus + (1 - q) * tau_v1_minus
  d(v)/dtime = (1 - m) * (v_inf - v) / tau_v_minus - m * v / tau_v_plus
Component slow_outward_current
  values: tau_o1 = 400 cm2 per uA, tau_o2 = 6 cm2 per uA, tau_so1 = 30.0181 cm2 per uA, tau_so2 = 0.9957 cm2 per uA, k_so = 2.0458, u_so = 0.65
  tau_o = (1 - r) * tau_o1 + r * tau_o2
  tau_so = tau_so1 + (tau_so2 - tau_so1) * (1 + tanh(k_so * (u - u_so))) / 2
  i_so = u * (1 - p) / tau_o + p / tau_so
Component slow_inward_current
  values: tau_si = 1.8875 cm2 per uA
  i_si = (-p) * w * s / tau_si
Component slow_inward_current_w_gate
  values: w = 1, tau_winf = 0.07 ms, wstar_inf = 0.94, tau_w1_minus = 60 ms, tau_w2_minus = 15 ms, k_w_minus = 65, u_w_minus = 0.03, tau_w_plus = 200 ms
  w_inf = (1 - r) * (1 - u * 1 / tau_winf) + r * wstar_inf
  tau_w_minus = tau_w1_minus + (tau_w2_minus - tau_w1_minus) * (1 + tanh(k_w_minus * (u - u_w_minus))) / 2
  d(w)/dtime = (1 - r) * (w_inf - w) / tau_w_minus - r * w / tau_w_plus
Component slow_inward_current_s_gate
  values: s = 0, tau_s1 = 2.7342 ms, tau_s2 = 16 ms, k_s = 2.0994, u_s = 0.9087
  tau_s = (1 - p) * tau_s1 + p * tau_s2
  d(s)/dtime = ((1 + tanh(k_s * (u - u_s))) / 2 - s) / tau_s